Caption: Line widths are directly proportional to fluxes. Black lines denote intracellular fluxes, and gray lines denote anabolic fluxes contributing to biomass formation. Intracellular metabolites are shown as gray circles. The F6P and T3P pools appear twice (once each in glycolysis and PPP) to avoid excessive intersections of lines. The canonical pathways glycolysis, PPP, and TCA cycle are shown in italics, and the reaction sequence in which GK participates is shown in bold. Some reactions in the pathways are lumped; however the lumping retained the net carbon skeleton rearrangements of the reactions, and therefore did not affect the results. Since individual anaplerotic fluxes were not distinguishable, only the net anaplerotic flux (OaA/Mal → PEP/Pyr) is shown. Triglyceride intake flux, glycerol exchange flux, and acetyl CoA intake/lipogenesis are not shown for clarity. A list of all evaluated net fluxes is available in . Abbreviations: GK, glycerol kinase; PPP, pentose phosphate pathway; TCA, tricarboxylic acid; Glc, glucose; G6P, glucose-6-phosphate; F6P, fructose-6-phosphate; T3P, triose-3-phosphate; P5P, pentose-5-phosphate; S7P, sedoheptulose-7-phosphate; E4P, erythrose-4-phosphate; 3PG, 3-phosphoglycerate; Glr: glycerol; Ser, serine; Gly, glycine; C1: 1-carbon units participating in C-1 metabolism; PEP, phosphoenolpyruvate; Pyr, pyruvate; Lac, lactate; ACoA, acetyl CoA; ICit, isocitrate; αKG, α-ketoglutarate; Gln, glutamine; Scn, succinate; Mal, malate; OaA, oxaloacetate.
Paper: Global Metabolic Effects of Glycerol Kinase Overexpression in Rat Hepatoma Cells. Ganesh Sriram, et al. Mol Genet Metab. ;93(2):145-159. PMC2702542, Fig. 7
Pathway figure: Global Metabolic Effects of Glycerol Kinase Overexpression in Rat Hepatoma Cells
